# UDP-6-sulfo-6-deoxyglucose sulfohydrolase
KEGG reaction R05775

Equation:
UDP-glucose + Sulfite <=> UDP-6-sulfoquinovose + H2O

Compounds:
  H2O (C00001, H2O)
  UDP-glucose (C00029, C15H24N2O17P2)
  Sulfite (C00094, H2SO3)
  UDP-6-sulfoquinovose (C11521, C15H24N2O19P2S)

Substrate-product pairs:
  UDP-glucose / UDP-6-sulfoquinovose (RC01469)

Pathways:
  Amino sugar and nucleotide sugar metabolism (map00520)
  Glycerolipid metabolism (map00561)
  Sulfoquinovose metabolism (map00566)
  Metabolic pathways (map01100)
  Biosynthesis of secondary metabolites (map01110)
  Biosynthesis of nucleotide sugars (map01250)

Modules:
  Sulfoquinovosyldiacylglycerol (SQDG) biosynthesis, glucose-1P => SQDG (M01048)

Enzymes:
  UDP-sulfoquinovose synthase (EC 3.13.1.1)

Orthologs:
  UDP-sulfoquinovose synthase (SQD1, sqdB, K06118): Arabidopsis SQD1

Comment:
  Requires NAD+, multi-step reaction

Cross-references:
  RHEA: 13200
